MNXR144857: Mannose-inositol phosphorylceramide, ceramide-3 (24C) phospholipase C

Reaction: 100 mannosylinositol-1-phosphate + 100 N-(2-hydroxytetracosanoyl)-(4R)-hydroxysphinganine = mannose-inositol phosphorylceramide, ceramide-3 (24C), yeast-specific + 100 H2O
Not balanced or not checked.

The same reaction in each source database:
- ModelSEED rxn13357 (Mannose-inositol phosphorylceramide, ceramide-3 (24C) phospholipase C; MIPC324PLC_SC): H2O + 0.01 mannose-inositol phosphorylceramide, ceramide-3 (24C), yeast-specific = H+ + Ceramide-3 Phytosphingosine:n-C24:0OH) + mannose-1D-myo-Inositol 1-phosphate
